iJB785: Lipopolysaccharide/O-antigen Biosynthesis
Organism: Synechococcus elongatus PCC 7942
19 reactions and 27 genes.

1. UDP-N-acetylglucosamine acyltransferase (Synechococcus elongatus 7942)
   R-3-hydroxypalmitoyl-[acyl-carrier protein] + UDP-N-acetyl-D-glucosamine => Acyl carrier protein + UDP-3-O-(3-hydroxyhexadecanoyl)-N-acetylglucosamine  (cytosol)
   Genes: SYNPCC7942_RS04790 or SYNPCC7942_RS12050

2. UDP-3-O-acetylglucosamine deacetylase (Synechococcus elongatus 7942)
   H2O + UDP-3-O-(3-hydroxyhexadecanoyl)-N-acetylglucosamine => Acetate + UDP-3-O-(3-hydroxyhexadecanoyl)-D-glucosamine  (cytosol)
   Genes: SYNPCC7942_RS04780

3. UDP-3-O-(3-hydroxypalmitoyl)glucosamine acyltransferase (Synechococcus elongatus 7942)
   R-3-hydroxypalmitoyl-[acyl-carrier protein] + UDP-3-O-(3-hydroxyhexadecanoyl)-D-glucosamine => Acyl carrier protein + H+ + UDP-2,3-bis(3-hydroxyhexadecanoyl)glucosamine  (cytosol)
   Genes: SYNPCC7942_RS07415

4. Lipid A disaccaride synthase (Synechococcus elongatus 7942)
   2,3-Bis(3-hydroxyhexadecanoyl)-beta-D-glucosaminyl 1-phosphate + UDP-2,3-bis(3-hydroxyhexadecanoyl)glucosamine => H+ + Lipid A Disaccharide (cyanobacterial) + UDP  (cytosol)
   Genes: SYNPCC7942_RS04795

5. 3-deoxy-D-manno-octulosonic acid transferase
   CMP-3-deoxy-D-manno-octulosonate + Lipid A Disaccharide (cyanobacterial) => CMP + KDO-lipid IV A (Synechococcus elongatus 7942)  (cytosol)
   Genes: SYNPCC7942_RS11620 and SYNPCC7942_RS11625

6. Inner core lipid A biosynthesis
   0.3128 GDP-L-fucose + 0.0865 KDO-lipid IV A (Synechococcus elongatus 7942) + 0.0558 Undecaprenyl-diphospho-N-acetylglucosamine-N-acetylmannosamine => 0.3128 GDP + Inner core oligosaccharide lipid A (Synechococcus elongatus 7942) + 0.0558 Undecaprenyl diphosphate  (cytosol)
   Genes: SYNPCC7942_RS11885 and SYNPCC7942_RS09555 and SYNPCC7942_RS10275 and SYNPCC7942_RS10280 and SYNPCC7942_RS10285 and SYNPCC7942_RS10290

7. Inner core lipid A transport (periplasm)
   ATP [cytosol] + H2O [cytosol] + Inner core oligosaccharide lipid A (Synechococcus elongatus 7942) [cytosol] => ADP [cytosol] + H+ [cytosol] + Inner core oligosaccharide lipid A (Synechococcus elongatus 7942) [periplasm] + Phosphate [cytosol]
   Genes: SYNPCC7942_RS00405

8. O-antigen ligation (periplasm)
   Inner core oligosaccharide lipid A (Synechococcus elongatus 7942) + O-antigen oligosaccharide (Synechococcus elongatus 7942) => O-antigen bound to core oligosaccharide lipid A (Synechococcus elongatus 7942) + H2O  (periplasm)
   Genes: SYNPCC7942_RS06375 and SYNPCC7942_RS05765

9. O-antigen LPS transport (extracellular)
   ATP [cytosol] + O-antigen bound to core oligosaccharide lipid A (Synechococcus elongatus 7942) [periplasm] + H2O [cytosol] => ADP [cytosol] + O-antigen bound to core oligosaccharide lipid A (Synechococcus elongatus 7942) [extracellular space] + H+ [cytosol] + Phosphate [cytosol]

10. UDP-sugar hydrolase (Synechococcus elongatus 7942)
   H2O + UDP-2,3-bis(3-hydroxyhexadecanoyl)glucosamine => 2 H+ + 2,3-Bis(3-hydroxyhexadecanoyl)-beta-D-glucosaminyl 1-phosphate + UMP  (cytosol)

11. Arabinose-5-phosphate isomerase, EC 5.3.1.13
   D-Ribulose 5-phosphate <=> D-Arabinose 5-phosphate  (cytosol)
   Genes: SYNPCC7942_RS11645
   Rhea 23105, 23107; KEGG R01530; MetaNetX MNXR95132

12. 3-deoxy -D-manno-octulosonic -acid 8-phosphate synthase, EC 2.5.1.55
   D-Arabinose 5-phosphate + H2O + Phosphoenolpyruvate => 3-Deoxy-D-manno-octulosonate 8-phosphate + Phosphate  (cytosol)
   Genes: SYNPCC7942_RS11635
   Rhea 14054, 14053; KEGG R03254; MetaNetX MNXR141202

13. 3-deoxy-manno-octulosonate-8-phosphatase, EC 3.1.3.45
   H2O + 3-Deoxy-D-manno-octulosonate 8-phosphate => 3-Deoxy-D-manno-2-octulosonate + Phosphate  (cytosol)
   Genes: SYNPCC7942_RS11630
   Rhea 11501, 11503; MetaNetX MNXR141191

14. 3-deoxy-manno-octulosonate cytidylyltransferase, EC 2.7.7.38
   CTP + 3-Deoxy-D-manno-2-octulosonate => CMP-3-deoxy-D-manno-octulosonate + Diphosphate  (cytosol)
   Genes: SYNPCC7942_RS11640
   Rhea 23449, 23448; MetaNetX MNXR100932

15. UDP-N-acetylglucosamine 2-epimerase, EC 5.1.3.14
   UDP-N-acetyl-D-glucosamine <=> UDP-N-acetyl-D-mannosamine  (cytosol)
   Genes: SYNPCC7942_RS02810
   Rhea 17214, 17215; KEGG R00420; MetaNetX MNXR141025

16. UDP-N-acetyl-D-mannosamine transferase
   UDP-N-acetyl-D-mannosamine + Undecaprenyl diphospho N-acetyl-glucosamine => H+ + UDP + Undecaprenyl-diphospho-N-acetylglucosamine-N-acetylmannosamine  (cytosol)
   Genes: SYNPCC7942_RS08420

17. O-antigen synthesis (Synechococcus elongatus 7942)
   2.2481 GDP-D-mannose + 0.0999 UDPglucose + 0.2775 UDPgalactose => 2.2481 GDP + 2.6255 H+ + O-antigen oligosaccharide (Synechococcus elongatus 7942) + 0.3774 UDP  (cytosol)
   Genes: SYNPCC7942_RS01430 and SYNPCC7942_RS09640 and SYNPCC7942_RS09645 and SYNPCC7942_RS09650 and SYNPCC7942_RS09570

18. O-antigen transport (periplasm)
   ATP [cytosol] + H2O [cytosol] + O-antigen oligosaccharide (Synechococcus elongatus 7942) [cytosol] => ADP [cytosol] + H+ [cytosol] + O-antigen oligosaccharide (Synechococcus elongatus 7942) [periplasm] + Phosphate [cytosol]
   Genes: SYNPCC7942_RS06375 and SYNPCC7942_RS05765

19. UDP-N-acetylglucosamine:undecaprenylphosphate N-acetylglucosamine -1-phosphate transferase
   UDP-N-acetyl-D-glucosamine + Undecaprenyl phosphate => UMP + Undecaprenyl diphospho N-acetyl-glucosamine  (cytosol)
   Genes: SYNPCC7942_RS01430
   MetaNetX MNXR95251